EC 3.2.1.181: galactan endo-beta-1,3-galactanase

Other names: endo-beta-1,3-galactanase
Class: Hydrolases (EC 3.-.-.-) > Glycosylases (EC 3.2.-.-) > Glycosidases, i.e. enzymes hydrolyzing O- and S-glycosyl compounds (EC 3.2.1.-)
Reaction catalysed:
- The enzyme specifically hydrolyzes beta-1,3-galactan and beta-1,3-galactooligosaccharides
Comments:
- The enzyme from the fungus Flammulina velutipes (winter mushroom) hydrolyzes the beta(1->3) bonds found in type II plant arabinogalactans, which occur in cell walls of dicots and cereals.
- The enzyme is an endohydrolase, and requires at least 3 contiguous beta-1,3-residues. cf. EC 3.2.1.89 and EC 3.2.1.145.

Swiss-Prot proteins (1 in 1 organisms):
- Flammulina velutipes (Agaricus velutipes): EN3GAL (F7J1C8)
